# Prostatic acid phosphatase complex
Organism: Mus musculus
Complex Portal accession: CPX-121
Also called: PAP complex
Assembly: Homodimer

Dephosphorylates orthophosphate monoesters and phosphorylated proteins, primaryly on tyrosine. Optimal activity in acidic environment (pH 4-6). Prediminantly expressed in and secreted from prostate but also found in many other tissues at lower concentration. TM-PAP splice variant is membrane bound. Modulates nociception at the dorsal root ganglia.

Properties: Forms homodimer at physiological concentration. Dimer interface is 2896 A^2. Can form tetramers at higher concentrations. Residues Arg11, His12 and Asp258 are essential for catalytic activity.

Gene Ontology: acid phosphatase activity (GO:0003993); phosphatidylinositol phosphate phosphatase complex (GO:1904144); phosphatidylinositol phosphate phosphatase activity (GO:0052866); phosphatase activity (GO:0016791); acid phosphatase complex (GO:1904097)

Components:
- Acp3 processed chain (Prostatic acid phosphatase, UniProt Q8CE08-PRO_0000356293), 2 copies

EC: 3.1.3.2
Evidence: biological system reconstruction evidence based on orthology evidence used in manual assertion (ECO:0005544)
References: PMID 24009853